DnaJ homolog subfamily A member 2 (gene DNAJA2, UniProt Q2HJ94, BMDBP02501)

Organism: Bos taurus
Type: enzyme
General function: Posttranslational modification, protein turnover, chaperones
Specific function: Co-chaperone of Hsc70. Stimulates ATP hydrolysis and the folding of unfolded proteins mediated by HSPA1A/B (in vitro).

Associated metabolites:
Zinc